aerobic respiration III (alternative oxidase pathway)

Organism: Arabidopsis thaliana
Source: AraCyc 15.0

Reaction steps:
1. NADH [in] + 5 H+ [in] + a ubiquinone <=> 4 H+ [out] + NAD+ [in] + an ubiquinol (EC 1.6.5.3; NADH-DEHYDROG-A-RXN; location: inner membrane (sensu Gram-negative Bacteria))
   enzyme: NADH:ubiquinone reductase (H+-translocating), encoded by AT1G49140.1, ATCG00890.1, AT3G12260.1, AT3G03100.1, ATCG01100.1, ATMG01275.1, AT1G67350.1, NAD9 (ATMG00070.1), AT2G42310.1, AT3G48680.1, AT2G47690.1, NAD7 (ATMG00510.1), AT4G20150.1, ATCG01250.1, AT4G26965.1, AT1G79010.1, AT5G08530.1, AT2G27730.1, AT1G47260.1, AT5G04750.1, AT3G08610.1, AT2G07689.1, AT1G70760.1, AT5G37510.2, AT3G57785.1, AT5G66510.2, AT4G16450.1, AT3G47930.1, AT5G52840.1, AT3G62790.1, AT5G67590.1, AT4G02580.1, AT3G27890.1, ATCG01050.1, AT5G11770.1, AT2G07751.1, AT2G31490.1, AT1G16700.1, AT1G19580.1, AT2G33220.1, AT4G28005.1, AT2G07785.1, ATCG00430.1, AT2G02050.1, AT5G63510.2; evidence: computational
   enzyme: NADH dehydrogenase, encoded by ATMG00990.1, ATMG00580.1, ATMG00650.1, ATCG00440.1, ATMG00270.1
   enzyme: NADH dehydrogenase (ubiquinone), encoded by ATCG00420.1; evidence: author statement
   enzyme: NADH-ubiquinone oxidoreductase, encoded by AT5G37510.2 + AT5G08530.1 + AT2G20360.1 + AT4G02580.1 + AT1G79010.1 + AT5G11770.1 + AT5G67590.1 + AT2G33220.1 + AT3G03100.1 + AT3G12260.1 + AT2G02050.1 + AT4G16450.1 + AT2G47690.1 + AT3G08610.1 + AT5G52840.1 + NAD9 (ATMG00070.1) + AT1G49140.1 + NAD7 (ATMG00510.1) + NAD5c (ATMG00060.1) + NAD5b (ATMG00665.1) + NAD5a (ATMG00513.1) + NAD1b (ATMG00516.1) + NAD1a (ATMG01120.1) + AT5G66510.2 + AT1G47260.1 + AT3G48680.1 + AT5G63510.2 + AT3G57785.1 + AT2G42310.1 + AT2G27730.1 + AT2G31490.1 + AT4G20150.1; located in mitochondrial membrane; evidence: experimental
   enzyme: NADH dehydrogenase (ubiquinone), encoded by ATMG01320.1, ATMG00285.1; evidence: author statement, PMID 8737990
   enzyme: NADPH dehydrogenase, encoded by ATCG01090.1, ATCG01080.1
   enzyme: NADH:ubiquinone oxidoreductase (H+-transporting), encoded by AT2G33220.2; evidence: computational
2. 2 ubiquinol + oxygen [in] => 2 ubiquinone + 2 H2O [in] (EC 1.10.3.11; RXN-6883)
   enzyme: ubiquinol oxidase, encoded by AT4G22260.1, AOX1d (AT1G32350.1), AOX2 (AT5G64210.1), AOX1b (AT3G22360.1), AOX1c (AT3G27620.1); evidence: computational
   enzyme: ubiquinol:oxygen oxidoreductase, encoded by AT5G63625.1, AT5G64687.1; evidence: computational
   enzyme: alternative oxidase, encoded by AOX1a (AT3G22370.1); evidence: experimental, PMID 15642340
3. succinate [in] + a ubiquinone => an ubiquinol + fumarate [in] (EC 1.3.5.1; SUCCINATE-DEHYDROGENASE-UBIQUINONE-RXN; location: mitochondrial lumen)
   enzyme: succinate dehydrogenase (ubiquinone), encoded by SDH2-2 (AT5G40650.1), SDH1-1 (AT5G66760.1); evidence: computational
   enzyme: succinate dehydrogenase (ubiquinone), encoded by SDH6 (AT1G08480.1), SDH8 (AT2G46390.1), SDH5 (AT1G47420.1), SDH7A (AT3G47833.1); located in mitochondrial membrane; evidence: computational
   enzyme: succinate:ubiquinone oxidoreductase, encoded by SDH1-1 (AT5G66760.1) + SDH2-2 (AT5G40650.1) + SDH3-2 (AT4G32210.1) + SDH4 (AT2G46505.1) + SDH5 (AT1G47420.1) + SDH6 (AT1G08480.1) + SDH7A (AT3G47833.1) + SDH8 (AT2G46390.1); activated by an ubiquinol, ATP; inhibited by oxaloacetate, thenoyl trifluoro acetone; located in mitochondrial inner membrane; evidence: experimental, PMID 12374303
   enzyme: succinate dehydrogenase (ubiquinone), encoded by SDH4 (AT2G46505.1), SDH2-1 (AT3G27380.1), SDH2-3 (AT5G65165.1); evidence: curator inference
   enzyme: succinate dehydrogenase (ubiquinone), encoded by SDH7B (AT5G62575.2); located in mitochondrial inner membrane; evidence: computational
   enzyme: succinate:quinone oxidoreductase, encoded by AT4G32208.1; evidence: computational
   enzyme: succinate dehydrogenase, encoded by SDH3-1 (AT5G09600.1); evidence: experimental, PMID 15604729
   enzyme: succinate dehydrogenase, encoded by SDH1-2 (AT2G18450.1), SDH3-2 (AT4G32210.1); evidence: curator inference

Genes (80): AT1G49140, ndhB, AT3G12260, AT3G03100, ndhA, ATMG01275, AT2G07751, nad4, ndhJ, AT1G67350, EMB1467, CI51, AT2G20360, AT4G02580, AT1G79010, AT5G11770, FRO1, AT2G33220, AT2G02050, AT4G16450, AT2G47690, AT3G08610, AT5G52840, NAD9, nad7, NAD5c, NAD5b, NAD5a, NAD1b, NAD1a, GAMMA CA3, GAMMA CA2, GAMMA CAL2, GAMMA CAL1, AT3G57785, AT2G42310, AT2G27730, AT2G31490, AT4G20150, ATMG01320, ndhI, AT4G26965, ATMG00285, AT5G04750, AT2G07689, NdhL, ndhG, GLDH, nad4L, AT3G62790, NQR, ndhD, ndhC, AT1G16700, GAMMA CA1, AT4G28005, AT2G07785, nad6, ndhK, IM, AOX1D, AOX2, AT5G63625, AOX1B, AT5G64687, AOX1C, AOX1A, SDH2-2, SDH6, SDH1-1, SDH3-2, SDH4, SDH5, SDH7, SDH8, AT4G32208, SDH3-1, SDH1-2, SDH2-1, SDH2-3

Identifier: PWY-4302
Synonyms: aerobic respiration -- alternative oxidase pathway; aerobic respiration -- electron donor III; alternative oxidase pathway
Pathway class: Aerobic Respiration; Electron Transfer
Evidence: experimental
References: PMID 1438286, 15012279

Summary:
General Information:

The alternative terminal oxidase pathway is found in the mitochondrial respiratory chain of plants (also known as the electron transport chain, or ETC), as well as some fungi and protists [PMID 9349280, 9426242, 12228600, 10981696, 11405094], but is absent from animal mitochondria. Unlike the cytochrome respiratory pathway, the alternative pathway is not coupled to synthesis of ATP and is not inhibited by cyanide. It is however inhibited by substituted hydroxamic acids such as salicylhydroxamic acid (SHAM) and n-propyl-gallate. Alternative oxidase (AOX) activity was first described as oxygen consumption in the presence of cyanide from the study of lily pollen and was later found in high levels in the thermogenic inflorescences of the unusual group of plants belonging to the family Araceae. In this family AOX allows rapid, uncoupled respiration, leading to a characteristic heating of the inflorescence. This process, also known as thermogenesis, uses the heat produced during flowering to volatize a compound that attracts pollinating insects. In other, more typical plant species, AOX activity has been proposed to be involved in response to oxidative stress. There, AOX would be used to minimize the formation of reactive oxygen species by preventing the overreduction of the ETC. The pathway has drawn special interest as a target for anti-parasite therapeutics since it was shown to play a key role in the respiration of the trypanosome, better known as the causative agent of African sleeping sickness [PMID 7581322]. The alternative pathway branches from the cytochrome pathway in the inner mitochondrial membrane at the ubiquinone pool and passes electrons to a single terminal oxidase, the alternative oxidase. This protein reduces molecular oxygen to water in a single four-electron transfer step. The electron transport through the alternative oxidase from ubiquinone to water does not contribute to the transmembrane potential and wastes two of the three coupling sites that are part of the cytochrome pathway. Some energy production is nevertheless achieved through the phosphorylating potential of NADH dehydrogenase (complex I) [PMID 15012279].
